Copper
Leucopleurus acutus, Comparative Toxicogenomics Database, MeSH D003300

Copper binds to protein:
- MT1 (PMID 11912049)
